Organism: Escherichia coli K-12 MG1655
Source: EcoCyc 27.1

Reaction steps:
1. GTP + H2O => H+ + formate + 7,8-dihydroneopterin 3'-triphosphate (EC 3.5.4.16)
   enzyme: GTP cyclohydrolase I, encoded by folE (b2153); cofactors: Zn2+; activated by K+, UTP (allosteric), K+ (allosteric), a divalent cation (allosteric); inhibited by tetrahydrobiopterin (allosteric), dGTP (competitive), GDP (competitive), dTTP (competitive), ADP (competitive), ATP (competitive), UTP (competitive), phosphate (uncompetitive), guanosine tetraphosphate (competitive), phosphate, L-ascorbate, a chelate-complex; Km GTP 100 µM; evidence: experimental, PMID 8618856, 11056154, 11087827, 12297008. Note: Purification of the enzyme reported in [PMID 4296838, 821948] used E. coli B. The source of the enzyme reported in [PMID 1459137] is unclear.
2. 7,8-dihydroneopterin 3'-triphosphate + H2O => H+ + 7,8-dihydroneopterin 3'-phosphate + diphosphate (EC 3.6.1.67)
   enzyme: dihydroneopterin triphosphate diphosphatase, encoded by nudB (b1865); cofactors: Mg2+; inhibited by dTTP, 7,8-dihydroneopterin 3'-phosphate, diphosphate; Km 7,8-dihydroneopterin 3'-triphosphate 270 µM; kcat 7,8-dihydroneopterin 3'-triphosphate 11.6 /s; evidence: experimental, PMID 4362677, 17698004
3. 7,8-dihydroneopterin 3'-phosphate + H2O => 7,8-dihydroneopterin + phosphate (EC 3.6.1)
   enzyme: dihydroneopterin monophosphate dephosphorylase, gene not recorded (protein DIHYDRONEOPTERIN-MONO-P-DEPHOS-MONOMER)
4. 7,8-dihydroneopterin => glycolaldehyde + 6-(hydroxymethyl)-7,8-dihydropterin (EC 4.1.2.25)
   enzyme: dihydroneopterin aldolase, encoded by folB (b3058); activated by EDTA; inhibited by 7,8-dihydropterin, 6-(hydroxymethyl)-7,8-dihydropterin (competitive), 10-formyldihydrofolate, 7,8-dihydropteroate, 6-formylpterin, 6-methyl-H2-pterin, 2-amino-6-carboxamido-7,8-dihydropteridin-4-one, 2-amino-6-hydroxymethyl-7,7-dimethyl-7,8-dihydropteridin-4-one; Km 7,8-dihydroneopterin 64 µM; evidence: experimental, PMID 9651328, 17017801, 17176045, 17388809. Note: The enzyme was first purified from E. coli B [PMID 4912541].  Kinetics of the enzyme were determined at 37°C [PMID 9651328]. Binding constants of wild type and mutant enzymes were determined in [PMID 17017801, 17176045, 17388809].
5. 6-(hydroxymethyl)-7,8-dihydropterin + ATP => H+ + (7,8-dihydropterin-6-yl)methyl diphosphate + AMP (EC 2.7.6.3)
   enzyme: 2-amino-4-hydroxy-6-hydroxymethyldihydropteridine diphosphokinase, encoded by folK (b0142); cofactors: Mg2+; Km ATP 17 µM, 6-(hydroxymethyl)-7,8-dihydropterin 1.6 µM; evidence: experimental, PMID 1657875, 10751386, 12578371. Note: The enzyme was first purified from E. coli B [PMID 4304228].  The enzyme is highly specific for ATP [PMID 10751386].

Genes (4): folE, nudB, folB, folK

This is the pathway 6-hydroxymethyl-dihydropterin diphosphate biosynthesis I

Identifier: PWY-6147
Pathway class: 6-Hydroxymethyl-Dihydropterin Diphosphate Biosynthesis
Part of: superpathway of tetrahydrofolate biosynthesis
Linked pathways: GTP -> superpathway of guanosine nucleotides de novo biosynthesis II
Evidence: experimental

Summary:
Reduced folate cofactors are required for the syntheses of various essential cell nutrients. E. coli and other microorganisms must synthesize folates de novo as they lack the transport pathway to take up folate cofactors.

(7,8-dihydropterin-6-yl)methyl diphosphate is the pterin precursor for the biosynthesis of tetrahydropteroyl mono-L-glutamate. This pterin is synthesized from GTP in a pathway that starts with GTP cyclohydrolase 1, which converts GTP into 7,8-dihydroneopterin 3'-triphosphate. The NudB pyrophosphohydrolase then generates 7,8-dihydroneopterin 3'-phosphate. The remaining phosphate group may be removed by one or more non-specific phosphatases. The resulting 7,8-dihydroneopterin is fist converted to 6-(hydroxymethyl)-7,8-dihydropterin by dihydroneopterin aldolase and subsequently phosphorylated to (7,8-dihydropterin-6-yl)methyl diphosphate by FolK.

Review: [PMID 12111724]
